Automatic matches of the figure's words to Homo sapiens gene names (unchecked): TLR3, TAB2, IRF3

Caption: TLR3 signaling pathways. Binding of dsRNA to the TLR3-CD14 complex induces the activation of several intracellular signaling pathways. The activation of NF-κB and IRF3 is achieved by two different signaling branches emanating from the TLR3 adaptor molecule TRIF, which binds to the BB loop of the TLR3 TIR domain. Distinct regions of TRIF bind the ubiquitin ligase TRAF6 and the kinase RIP1. Analogously with the ubiquitin ligase activity of TRAF2 in the TNF receptor pathway, the activity of TRIF-associated TRAF6 might be responsible for the Ub of RIP1 in the TLR3 pathway. RIP1 ubiquitination is recognized by the ubiquitin receptor proteins TAB2 and TAB3, leading to the activation of the kinase TAK1, which is part of the same complex. TAK1 phosphorylates and activates IKKα and IKKβ, which are part of a bigger IKK complex with the IKK adaptor protein IKKγ. IKKβ is known to be the crucial IKK in TLR signaling and phosphorylates IκBα, which binds and keeps NF-κB (here depicted as a p65/p50 dimer) in an inactive state in the cytoplasm. IκBα phosphorylation leads to its recognition and degradation by the proteasome, thus allowing NF-κB to translocate to the nucleus, where it binds and activates specific gene promoters (e.g., A20). TRIF also binds TRAF3 and NAP1. Whereas the role of TRAF3 is still largely unclear, NAP1 functions as an adaptor for the IKK-related kinases IKKɛ and TBK1, which have largely redundant functions. Both kinases phosphorylate IRF3, leading to its dimerization and translocation to the nucleus, where it binds and activates specific gene promoters (e.g., IFN-β). Whereas these TRIF-mediated signaling pathways result in the activation of NF-κB and IRF3, the phosphorylation of NF-κB and IRF3 is involved in acquiring the fully activated status of both transcription factors (see the text for more details). Signaling leading to these events is still largely unclear, but IRF3 phosphorylation is dependent on the kinase Akt, which is activated by the lipid kinase PI3K, which binds phospho-Tyr759 of TLR3. Interestingly, PI3K also seems to have an inhibitory function on NF-κB activation, whereas the phosphorylation of TLR3 on Tyr858 enhances NF-κB activation by an unknown mechanism. TLR3 also induces apoptosis via a TRIF- and RIP1-dependent mechanism. The binding of RIP1 to TRIF not only activates NF-κB but also recruits the DD-containing adaptor protein FADD via a homotypic DD-DD interaction. FADD in turn interacts with the cysteine protease procaspase-8 through the death effector domain (DED) present in both proteins. This is believed to result in the proteolytic auto-activation of procaspase-8 and the initiation of cell death. CYT, cytoplasmic linker.
Paper: Sensing of Viral Infection and Activation of Innate Immunity by Toll-Like Receptor 3. Elisabeth Vercammen, et al. Clin Microbiol Rev. 2008 Jan;21(1):13-25. PMC2223843, FIG. 2
Pathway figure: TLR3 signaling pathways
